GFM1 (G elongation factor, mitochondrial 1)
Signalling relations curated in SPIKE. Organism: Homo sapiens.

Interacts with: TRIM55 [PMID 18157088]; TRIM63 (Y2H) [PMID 18157088]; SMURF2 (Y2H) [PMID 18157088]